Reaction: 1-(4-Hydroxyphenyl)-1-decene-3,5-dione <=> 5-Hydroxy-1-(4-hydroxyphenyl)-3-decanone
KEGG reaction R08798

Equation
1-(4-Hydroxyphenyl)-1-decene-3,5-dione <=> 5-Hydroxy-1-(4-hydroxyphenyl)-3-decanone

Compounds
* 1-(4-Hydroxyphenyl)-1-decene-3,5-dione (C17744, C16H20O3)
* 5-Hydroxy-1-(4-hydroxyphenyl)-3-decanone (C17747, C16H24O3)

Substrate-product pairs
* 1-(4-Hydroxyphenyl)-1-decene-3,5-dione / 5-Hydroxy-1-(4-hydroxyphenyl)-3-decanone (RC02358)

Pathways
* Stilbenoid, diarylheptanoid and gingerol biosynthesis (map00945)
* Biosynthesis of secondary metabolites (map01110)

Comment
* several steps reaction
* reductase(s)
* incomplete reaction (unidentified donors)
